Type: protein
Organism: Homo sapiens

Curated causal relations that act on it:
- F10 (Coagulation factor X) down-regulates the activity of [this protein] by cleavage at Lys336 (HSSLAFWKTDASDVK).
  Evidence (PMID 9596664; in vitro): In the previous study, we found that factor Xa can produce the nicked form by cleaving Lys 317-Thr 318, using recombinant human domain V (r-Domain V).  The cleavage was completely inhibited by plasmin inhibitor (alpha2PI). The nicked form was demonstrated to show reduced affinity for CL with a dissociation constant of one order of magnitude larger than that of the intact beta2GPI.
- PLG (Plasminogen) down-regulates the activity of [this protein] by cleavage at Lys336 (HSSLAFWKTDASDVK).
  Evidence (PMID 9596664; Homo sapiens, blood plasma): Plasmin can reduce the function of human beta2 glycoprotein I by cleaving domain V into a nicked form  The cleavage site of r-Domain V and beta2GPI by plasmin was proved to be Lys 317-Thr 318 by amino acid sequence analysis of the digest and of the C-terminal peptide isolated by high-performance liquid chromatography. The cleavage was completely inhibited by plasmin inhibitor (alpha2PI). The nicked form was demonstrated to show reduced affinity for CL with a dissociation constant of one order of magnitude larger than that of the intact beta2GPI.

Regulated entity: APOH
Identifier: P02749
Protein name: Beta-2-glycoprotein 1